RHEA:27409: protoporphyrinogen IX dehydrogenase (quinone)

Enzyme classification: EC 1.3.5.3, protoporphyrinogen IX dehydrogenase (quinone)
Equation: protoporphyrinogen IX + 3 a menaquinone = protoporphyrin IX + 3 a menaquinol
Left side:
- protoporphyrinogen IX [protoporphyrinogen(2−)]: CHEBI:57307; formula C34H38N4O4, charge -2; SMILES C=Cc1c2[nH]c(c1C)Cc1[nH]c(c(CCC(=O)[O-])c1C)Cc1[nH]c(c(C)c1CCC(=O)[O-])Cc1[nH]c(c(C)c1C=C)C2
- 3 x a menaquinone: POLYMER:9537; formula C11H8O2(C5H8)n, charge (0)(0)n; polymer of CHEBI:16374
Right side:
- protoporphyrin IX [protoporphyrin(2−)]: CHEBI:57306; formula C34H32N4O4, charge -2; SMILES C=CC1=C(C)c2cc3[nH]c(cc4nc(cc5[nH]c(cc1n2)c(C)c5CCC(=O)[O-])C(CCC(=O)[O-])=C4C)c(C)c3C=C
- 3 x a menaquinol: POLYMER:9539; formula C11H10O2(C5H8)n, charge (0)(0)n; polymer of CHEBI:18151
Status: approved, chemically balanced.
Gene Ontology function: GO:0070819 protoporphyrinogen oxidase activity, quinone as acceptor
Cross-references: EcoCyc RXN0-6259; MetaCyc RXN0-6259
Specific form of: protoporphyrinogen IX + 3 a quinone = protoporphyrin IX + 3 a quinol (RHEA:65032)

Enzymes curated in Swiss-Prot (5 proteins, 5 organisms):
- Escherichia coli (strain K12): hemG, Protoporphyrinogen IX dehydrogenase [quinone] (P0ACB4; experimental; PMID:19583219, PMID:20484676)
- Escherichia coli O157:H7: hemG, Protoporphyrinogen IX dehydrogenase [quinone] (P0ACB6; by sequence model)
- Escherichia coli O6:H1 (strain CFT073 / ATCC 700928 / UPEC): hemG, Protoporphyrinogen IX dehydrogenase [quinone] (P0ACB5; by sequence model)
- Leishmania major: hemG, Protoporphyrinogen IX dehydrogenase [quinone] (Q4QIU7; curator inference; PMID:24962471)
- Salmonella typhimurium (strain LT2 / SGSC1412 / ATCC 700720): hemG, Protoporphyrinogen IX dehydrogenase [quinone] (Q9L6L1; by sequence model)

Literature: PMID:19583219, PMID:20484676
